Curated chemical-gene interactions, Comparative Toxicogenomics Database
Organism: Rattus norvegicus

Interactions in context:
- the compound inhibits the reaction [Dimethylnitrosamine results in increased expression of COL1A1 mRNA] (PMID 15723089)
- the compound inhibits the reaction [Dimethylnitrosamine results in increased expression of COL1A2 mRNA] (PMID 15723089)
- the compound inhibits the reaction [Dimethylnitrosamine results in increased expression of COL3A1 mRNA] (PMID 15723089)
- the compound inhibits the reaction [Dimethylnitrosamine results in increased expression of TIMP1 mRNA] (PMID 15723089)

Compound: 2-phenyl-4-(3-pyridin-2-yl-1H-pyrazol-4-yl)pyridine (MeSH C502971)
